1,2-diacyl-sn-glycero-3-phospho-N-acylethanolamine
==================================================

SwissLipids class SLM:000000377.
Synonyms: 1,2-diacyl-sn-glycero-3-phospho-N-acyl-ethanolamine | N-acyl-1,2-diacyl-sn-glycero-3-phosphoethanolamine
Parent class: Glycerophosphoethanolamine
Formula: C8H10NO9PR3
SMILES: [O-]P(=O)(OCCNC([*])=O)OC[C@@H](COC([*])=O)OC([*])=O
ChEBI: CHEBI:62537
Lipid structures in the class: 98788
PMIDs: 14634025, 15760304, 15878693, 16527816, 16818490, 19000777, 25684574, 27571266